Organism: Homo sapiens

Complexes listed under this subunit:
1. [this subunit] x4, AGER [PDB; PDB:4xyn, PDB:5d7f]
2. [this subunit] x2 [PDB; PDB:2h61, PDB:3d10, PDB:1uwo, PDB:2pru, PDB:3d0y, PDB:3hcm]

Subunit: S100B